Anaplerotic Reactions

Organism: Mycoplasma genitalium G37
Source: MgenCyc 16.0

Reaction steps:
1. water [c] + diphosphate [c] => hydrogen ion [c] + 2 phosphate [c] (EC 3.6.1.1; Ppa)
   enzyme: inorganic diphosphatase, encoded by inorganic pyrophosphatase (MG_351); located in c
2. carbon dioxide [c] + water [c] + phosphoenolpyruvate [c] => hydrogen ion [c] + oxaloacetate [c] + phosphate [c] (EC 4.1.1.31; Ppc)
   no enzyme is linked to this step in the database

Genes (1): inorganic pyrophosphatase

Identifier: ANAPLEROTIC_REACTIONS
Pathway class: Pathway
